Quantitative Proteomic Profiling Reveals Hepatic Lipogenesis and Liver X Receptor Activation in the PANDER Transgenic Model
Quantitative Proteomic Profiling Reveals Hepatic Lipogenesis and Liver X Receptor Activation in the PANDER Transgenic Model. Mark G. Athanason, et al. Mol Cell Endocrinol. ;436:41-49. PMC5789791, F1

A & B. Age and gender matched PANTG and WT mice at six weeks of age (N=3 per condition) were exposed to three metabolic states prior to liver extraction: fed, fasted and insulin-stimulated. Livers were immediately extracted following exposure to described metabolic conditions, snap-frozen and stored at −80°C. C. & D. 40 mg of liver tissue were lysed in cold lysis buffer (100mM Tris-HCl, 100mM DTT, 4% SDS and 1x HALT protease inhibitor) prior to heating at 95°C for five minutes followed by brief sonication. Identical process was performed on lives obtained from metabolically labeled “SILAC” mice (Cambridge Isotopes). The “heavy” protein lysate was combined with each experimental mouse liver protein lysate prior to tryptic digestion utilizing the FASP (Expedeon) method. Samples were desalted using solid phase enrichment C18 columns (The Nest Group, Inc.). Prior to LC-MS/MS, sample complexity was reduced by strong cation exchange chromatography. E. & F. Each biological sample was analyzed by tandem mass spectrometry. Normalized ratios from MaxQuant for each biological sample were inputted into the Perseus processing suite to determine statistical significance of quantitation values using a student’s two-tailed t test (p < 0.05) yielding 231 proteins in the fed condition, 246 proteins in the fasted condition and 191 proteins in the insulin-stimulated condition. Geometric means and Uniprot Protein Identification numbers were uploaded to Ingenuity Pathway Analysis (IPA) for canonical pathway and network analysis altered in the liver of mice with increased circulating PANDER.

Automatic matches of the figure's words to Homo sapiens gene names (unchecked): SCX, MICE, TG
